Reaction: H2O + N-Myristoyl-D-sphingosine <-> Myristic acid + Sphingosine (SABIO-RK)

Homo sapiens: ceramidase (EC 3.5.1.23).
  H2O + N-Myristoyl-D-sphingosine => Sphingosine + Myristic acid; rate law Michaelis-Menten; recombinant; pH 9, 37 °C; Km(N-Myristoyl-D-sphingosine) 0.0001146 ± 1.328e-05 M, concentration(Ca2+) 0.001 M, concentration(N-Myristoyl-D-sphingosine) 2.5e-05 to 0.0005 M, Vmax 1.895e-10 ± 2.35e-11 mol s^-1 g^-1, Vmax/Km(N-Myristoyl-D-sphingosine) 1.667e-06 ± 5e-07 l g^-1 s^-1